Mitogen-activated protein kinase signaling pathway
Comparative Analysis of Transcriptomes of Macrophage Revealing the Mechanism of the Immunoregulatory Activities of a Novel Polysaccharide Isolated from Boletus speciosus Frost. Xiang Ding, et al. Pharmacogn Mag. 2017 Jul-Sep;13(51):463-471. PMC5551366, Figure 12

Automatic matches of the figure's words to Homo sapiens gene names (unchecked): AKT2, ATF1, MAP3K6, AKT1, AKT3, GSTA5, GSTA1, ARRB1, TNK2, RAB6B, RAB23, CREB3L2, ARRB2, GSTO2, RAB7B, RAB8B, RAB14, RAB15, RAB44, RAB43, RAB41, ACOT12, CD14, RAB19, RAB8A, MAP4K3, RAB37, CREM, CREB3L4, RAB1A, RAB2A, CREB3L3, CREB3L1, CREB5, RAB9B, RAB4B, RAB24, CREB3, CREB1, ATF2, RAB5C, RAB17, IFT22, RAB7A, GSTA2, GSTA3, GSTA4, DAXX, ECSIT, FLNA, GNA13, GNA12, RAB27B, GSTM4, GSTM5, GSTP1, GSTT2, GSTZ1, GSTK1, GSTT2B, GSTO1, MAP4K4, CHUK, IKBKB, RAB39A, RAB20, RAB25, RAB22A, RAB40C, IRF6, MAP3K13, RAB3A, RAB3B, RAB4A, RAB5A, RAB5B, RAB6A, RAB13, RAB27A, RAB31, RABL2B, RABL2A, RAB42, RAB3C, RAB39B, RAB1B, RAB33B, RAB34, RAB6C, RAB26, RAB30, RAB40AL, RABL3, NFATC3, NLK, MAPK14, MAPK11, MAPK13, MAPK12, TP53, PDGFA, PDGFB, SOS1, SOS2, IKBKG, MAPK8IP3, MAPK8, MAPK9, MAPK10, PRKACB, PRKACG, PRKAR1A, MAPK3, MAPK1, MAP2K3, MAP2K5, MAP2K6, MAP2K7, RAB40A, RAB12, RAB18, RAB21, RAB2B, GSTM1, GSTM2, GSTM3, RAB11B, RAB33A, RAB28, RAB9A, RAB3D, RAB36, RASSF5, RPS6KA3, PPP6R3, MAPKAPK5, RAB10, SRF, TAB2, MAP3K7CL, TNF, PDGFD, PRKACA, PRKAR2B, PRKAR1B, PRKAR2A, RAB32, RAB35, RAB38, RAB40B, MAX, MAP2K2, NFATC1, NF1, PDGFC, RAB11A, RAB29, MAP2K4, MOS, MAP3K20
